Subunit: CBL
Organism: Homo sapiens

Complexes listed under this subunit:
1. CBL, SPRY4 [PDB; PDB:3bun]
2. CBL, CRK, CRKL [KEGG-MEDICUS]
3. MET x2, CBL x2 [PDB; PDB:3bux]
4. CBL x2, SYK x2 [PDB; PDB:3buw]
5. CBL, ZAP70, UBE2L3 [PDB; PDB:1fbv]
6. Cbl-Cd2ap complex: CBL, CD2AP [Compleat; PMID 15001553]
7. CBL x2, ZAP70 x2 [PDB; PDB:2y1n, PDB:2cbl, PDB:7siy, PDB:5o76]
8. Cbl-Cd2ap-Flt1 complex: FLT1, CBL, CD2AP [Compleat; PMID 15001553]
9. SPRY2, CBL [PDB; PDB:3bum, PDB:3ob1, PDB:5hky, PDB:5hkz, PDB:5hl0]
10. CAP-cbl-flotilin complex: FLOT1, CBL, SORBS1 [CORUM; PMID 11001060]
11. CIN85-CBL complex: CBL, SH3KBP1 [CORUM, Compleat; PMID 11894095, 11071869]
12. Cbl-Crkl-Rapgef1 complex: CBL, CRK, CRKL, RAPGEF1 [Compleat; PMID 10608804]
13. SH3P2/OSTF1-CBL-SRC complex: SRC, CBL, OSTF1 [CORUM, Compleat; PMID 15135048]
14. ArgBP2a-CBL-PTK2B complex: SORBS2, CBL, PTK2B [CORUM, Compleat; PMID 15128873]
15. CIN85-CBL-SH3GL2 complex: CBL, SH3KBP1, SH3GL2 [CORUM, Compleat; PMID 11894095]
16. CIN85-SH3GL3-CBL complex: CBL, SH3KBP1, SH3GL3 [CORUM, Compleat; PMID 11894096]
17. FGFR2-c-Cbl-Lyn-Fyn complex: FYN, LYN, FGFR2, CBL [CORUM, Compleat; PMID 15190072]
18. CBL x3 [PDB; PDB:2oo9, PDB:6o03, PDB:3plf, PDB:5hkw, PDB:1b47, PDB:5j3x, PDB:2y1m]
19. PLC-gamma-1-LAT-c-CBL complex, OKT3 stimulated: LAT, PLCG1, CBL [CORUM, Compleat; PMID 16938345]
20. MET-CIN85-SH3GL3-CBL complex, HGF stimulated: MET, CBL, SH3KBP1, SH3GL3 [CORUM, Compleat; PMID 11894096]
21. Cbl-SLP-76-Grb2 complex, Fc receptor gamma-R1 stimulated: CBL, GRB2, LCP2 [CORUM, Compleat; PMID 9716598]
22. SLP-76-Cbl-Grb2-Shc complex, Fc receptor gamma-R1 stimulated: CBL, SHC1, GRB2, LCP2 [CORUM, Compleat; PMID 9716598]
23. CIN85 complex (CIN85, CRK, BCAR1, CBL, PIK3R1, GRB2, SOS1): CBL, PIK3R1, CRK, BCAR1, GRB2, SOS1, SH3KBP1 [CORUM, Compleat; PMID 11071869]
24. LAT-PLC-gamma-1-p85-GRB2-CBL-VAV-SLP-76 signaling complex, C305 activated: LAT, VAV1, PLCG1, CBL, PIK3R1, GRB2, LCP2 [CORUM, Compleat; PMID 9489702]